Relations of Homo sapiens CLK1 in Comparative Toxicogenomics Database, through Pathway Commons
Pathway Commons computed the links between genes from records about chemicals. Many just mean that two genes share a chemical or a treatment in the cited papers.

CLK1 has its expression controlled by INS [PMID 28628672].
CLK1 is affected by (-)-epigallocatechin 3-gallate [PMID 22079256]; (E)-ascladiol [PMID 27913847]; 2,4-D [PMID 15878651]; 3-isobutyl-1-methyl-7H-xanthine [PMID 28628672]; 4,4'-sulfonyldiphenol [PMID 28628672]; 5-iodotubercidin [PMID 26953159]; Arsenic Trioxide [PMID 20458559]; Delta(9)-tetrahydrocannabinol [PMID 26504004]; FR900359 [PMID 37730182]; Lactic Acid [PMID 30851411]; Mercury [PMID 16823088]; N(alpha)-methyl-L-tryptophan [PMID 31054353]; N-acetyl-L-cysteine [PMID 18723479]; Silver [PMID 26014281]; Zinc deficiency [PMID 18593933]; acrolein [PMID 32699268]; acrylamide [PMID 32763439, 35032568]; alpha-pinene [PMID 32699268]; bisphenol A [PMID 25181051, 25594700, 36232920]; cadmium atom [PMID 21120746, 24284285]; chloropicrin [PMID 26352163]; cisplatin [PMID 27392435, 33545341]; cobalt dichloride [PMID 19320972, 19376846]; copper(II) oxide [PMID 22077320]; copper(II) sulfate [PMID 19549813].
CLK1 is affected by coumarin [PMID 35688186]; crocidolite asbestos [PMID 18687144]; crotonaldehyde [PMID 20471460]; cyclosporin A [PMID 20106945, 25562108, 27989131]; deguelin [PMID 33512557]; dexamethasone [PMID 28628672]; dicrotophos [PMID 28302478]; diethyl maleate [PMID 33545341]; doxorubicin [PMID 29803840]; elesclomol [PMID 18723479]; formaldehyde [PMID 20655997]; fulvestrant [PMID 12154049]; indirubin [PMID 15056799]; indometacin [PMID 28628672]; leflunomide [PMID 28988120]; methylisothiazolinone [PMID 31629900]; methylmercury chloride [PMID 28001369]; mono(2-ethyl-5-oxohexyl) phthalate [PMID 34478338]; naphthoquinone [PMID 23811387]; nickel dichloride [PMID 17312168]; ozone [PMID 32699268, 35430440]; paracetamol [PMID 11264010, 21420995, 33387578]; patulin [PMID 27913847]; perfluorooctane-1-sulfonic acid [PMID 27153767]; phenobarbital [PMID 19159669].
CLK1 is affected by polychlorobiphenyl [PMID 21334430]; potassium chromate [PMID 22079256]; potassium nitrate [PMID 15878651]; quercetin [PMID 21632981]; raloxifene hydrochloride [PMID 12154049]; rotenone [PMID 33512557]; silicon dioxide [PMID 25895662]; sodium arsenite [PMID 12016162, 12760830, 28595984, 34032870]; sunitinib [PMID 31533062]; valproic acid [PMID 20546886, 27188386]; volatile organic compound [PMID 32699268].